Pathway: phenylpropanoid biosynthesis
Organism: Pimpinella anisum (Anise) (Anisum vulgare)

Class: Aromatic compound metabolism

Member: Trans-anol O-methyltransferase 1, gene AIMT1, UniProt B8RCD3, EC 2.1.1.279
  (E)-anol + S-adenosyl-L-methionine = (E)-anethole + S-adenosyl-L-homocysteine + H(+) [RHEA:36247] PMID:18987218
  (E)-isoeugenol + S-adenosyl-L-methionine = (E)-isomethyleugenol + S-adenosyl-L-homocysteine + H(+) [RHEA:17081] PMID:18987218
  Regulation: Inhibited by zinc and copper.
  Function: Phenylpropene O-methyltransferase that catalyzes the conversion of trans-anol to trans-anethole and isoeugenol to isomethyleugenol. Phenylpropenes are the primary constituents of various essential plant oils. They are produced as antimicrobial and antianimal compounds, or as floral attractants of pollinators.
